abcg
Organism: Homo sapiens
Source: Surfaceome, functional category of intercellular communication
Parent category: transporter

Members (3):
ABCG2, ABCG4, ABCG5